Adenosine Triphosphate
Gallus gallus, Comparative Toxicogenomics Database, MeSH D000255

Effects on cell and tissue processes:
- [bisphenol A affects ATP metabolic process] which results in decreased abundance of Adenosine Triphosphate, in Arteries (PMID 37012668)
- [bisphenol A affects ATP metabolic process] which results in decreased abundance of Adenosine Triphosphate, in Arteries, Endothelial Cells (PMID 37012668)
- [[bisphenol A co-treated with Selenium deficiency] affects ATP metabolic process] which results in decreased abundance of Adenosine Triphosphate, in Arteries (PMID 37012668)
- [[bisphenol A co-treated with Selenium deficiency] affects ATP metabolic process] which results in decreased abundance of Adenosine Triphosphate, in Arteries, Endothelial Cells (PMID 37012668)
- [Selenium deficiency affects ATP metabolic process] which results in decreased abundance of Adenosine Triphosphate, in Arteries (PMID 37012668)
- [Selenium deficiency affects ATP metabolic process] which results in decreased abundance of Adenosine Triphosphate, in Arteries, Endothelial Cells (PMID 37012668)
- 3-(5-(2,3-dichlorophenyl)-1H-tetrazol-1-yl)methylpyridine inhibits the reaction [[(3R)-((2,3-dihydro-5-methyl-3-((4-morpholinyl)methyl)pyrrolo-(1,2,3-de)-1,4-benzoxazin-6-yl)(1-naphthalenyl))methanone affects the susceptibility to Adenosine Triphosphate] which affects cellular calcium ion homeostasis], in Embryo, Nonmammalian, Retina, Cells, Cultured (PMID 30838518)
- [(3R)-((2,3-dihydro-5-methyl-3-((4-morpholinyl)methyl)pyrrolo-(1,2,3-de)-1,4-benzoxazin-6-yl)(1-naphthalenyl))methanone affects the susceptibility to Adenosine Triphosphate] which affects cellular calcium ion homeostasis, in Embryo, Nonmammalian, Retina, Cells, Cultured (PMID 30838518)
- 3-(5-(2,3-dichlorophenyl)-1H-tetrazol-1-yl)methylpyridine inhibits the reaction [[[Adenosine Triphosphate co-treated with (3R)-((2,3-dihydro-5-methyl-3-((4-morpholinyl)methyl)pyrrolo-(1,2,3-de)-1,4-benzoxazin-6-yl)(1-naphthalenyl))methanone] results in increased import into cell] which results in increased import of lissamine rhodamine B], in Embryo, Nonmammalian, Retina, Cells, Cultured (PMID 30838518)
- [[Adenosine Triphosphate co-treated with (3R)-((2,3-dihydro-5-methyl-3-((4-morpholinyl)methyl)pyrrolo-(1,2,3-de)-1,4-benzoxazin-6-yl)(1-naphthalenyl))methanone] results in increased import into cell] which results in increased import of lissamine rhodamine B, in Embryo, Nonmammalian, Retina, Cells, Cultured (PMID 30838518)
